MNXR104360: Sgalside hs intracellular transport

Reaction: Sulfatide galactocerebroside [side 1] = Sulfatide galactocerebroside [side 2]
Mass and charge balanced. Transport between compartments.
Compounds:
- Sulfatide galactocerebroside (MNXM163584; biggM:sgalside_cho)

The same reaction in each source database:
- BiGG SGALSIDEtg_cho (Sgalside hs intracellular transport): Sulfatide galactocerebroside [Golgi] = Sulfatide galactocerebroside [cytosol]
- BiGG SGALSIDEtl_cho (Sgalside hs intracellular transport): Sulfatide galactocerebroside [lysosome] = Sulfatide galactocerebroside [cytosol]
